Drug: Pipemidic acid (INN)
KEGG drug D08379
Also called: Nuril (TN)

## Properties
  Formula: C14H17N5O3
  Exact mass: 303.1331
  Mol weight: 303.32

## Efficacy
  Antibacterial, Nucleic acid biosynthesis inhibitor

## Targets
  DNA gyrase

## Interactions
  CYP inhibition: CYP1A2

## Class
  Antibacterial
  DG01550  Quinolone
  Metabolizing enzyme inhibitor
  DG01634  CYP1A2 inhibitor

## Classification
  Anatomical Therapeutic Chemical (ATC) classification > J ANTIINFECTIVES FOR SYSTEMIC USE > J01 ANTIBACTERIALS FOR SYSTEMIC USE > J01M QUINOLONE ANTIBACTERIALS > J01MB Other quinolones > J01MB04 Pipemidic acid
  Drug groups > Antibacterial > DG01550  Quinolone > DG00631  Pipemidic acid
  Drug groups > Metabolizing enzyme inhibitor > DG01634  CYP1A2 inhibitor > DG00631  Pipemidic acid
  Antimicrobials > Antibacterials > Nucleic acid synthesis inhibitor > Other quinolone
  Drug metabolizing enzymes and transporters [br08309.html] > Drug metabolizing enzymes

## Comment
  ATC code: J01MB04
  Chemical structure group: DG00631

## Cross-references
  CAS: 51940-44-4
  PubChem: 96025065
  LigandBox: D08379
  NIKKAJI: J10.405A
